Pathway figure: Anti-quiescence network mediated by the Myc-miR-22 pathway
Paper: A Myc–microRNA network promotes exit from quiescence by suppressing the interferon response and cell-cycle arrest genes. Damon Polioudakis, et al. Nucleic Acids Res. 2013 Feb;41(4):2239-2254. PMC3575845, F7
Text mining of the figure suggests these Homo sapiens genes: IRF5, HMGB1, MYC, CARF, MXD4, TP53INP1
Text mining of the figure suggests these Mus musculus genes: Irf5, Hmgb1, Myc, Carf, Mxd4

Caption: The anti-quiescence network mediated by the Myc-miR-22 pathway.
